dopamine + pyruvate = (R)-salsolinol-1-carboxylate + H2O
Rhea reaction RHEA:74855

Left side:
- dopamine [dopaminium(1+)]: CHEBI:59905; formula C8H12NO2, charge 1; SMILES [NH3+]CCc1ccc(O)c(O)c1
- pyruvate: CHEBI:15361; formula C3H3O3, charge -1; SMILES CC(=O)C(=O)[O-]
Right side:
- (R)-salsolinol-1-carboxylate [(R)-salsolinol-1-carboxylate zwitterion]: CHEBI:194092; formula C11H13NO4, charge 0; SMILES C[C@@]1(C(=O)[O-])[NH2+]CCc2cc(O)c(O)cc21
- H2O [water]: CHEBI:15377; formula H2O, charge 0; SMILES O
Reaction SMILES (left to right): [NH3+]CCC1=CC=C(O)C(O)=C1.CC(=O)C(=O)[O-]>>C[C@@]1(C(=O)[O-])[NH2+]CCC2=C1C=C(O)C(O)=C2.[H]O[H]
Status: approved, chemically balanced.

Literature: PMID:8843103
